# Transferred to 7.6.2.10
EC 3.6.3.20
Class: Hydrolases > Acting on acid anhydrides > Acting on acid anhydrides to catalyse transmembrane movement of substances

## Comment
- Transferred entry: glycerol-3-phosphate-transporting ATPase. Now EC 7.6.2.10, glycerol-3-phosphate-transporting ATPase

## History
- EC 3.6.3.20 created 2000, deleted 2018
